Reaction: 21,24-triacontadienal + NADPH = NADP(+) + triacontan-1-ol
Not balanced or not checked.

The same reaction in each source database:
- ModelSEED: NADP + 1-Triacontanol = NADPH + 5 H+ + 21,24-triacontadienal

Names: alcohol dehydrogenase [NAD(P)+]; ALCOHOL-DEHYDROGENASE-NADP+-RXN.c.metaexp.CPD-7877_CPD-7890_NADP_NADPH; alcohol dehydrogenase [NAD(P)]; alcohol:NAD(P)+ oxidoreductase; aldehyde reductase (NADPH/NADH); retinal reductase; alcohol dehydrogenase [NAD(P)(+)]
EC numbers: 1.1.1.71 (alcohol dehydrogenase [NAD(P)(+)])
Source identifiers: ModelSEED rxn36143
MetaNetX MNXR181470
